MNXR186028: reaction in the MetaNetX namespace

Reaction: 5-S-cysteinyldopa + L-dopaquinone = L-dopa + 5-S-cysteinyldopaquinone
Mass and charge balanced.
Compounds:
- 5-S-cysteinyldopa (MNXM11234; chebi:195517), C12H16N2O6S, charge 0, SMILES [NH3+][C@@H](CSC1=CC(C[C@H]([NH3+])C(=O)[O-])=CC(O)=C1O)C(=O)[O-]
- L-dopaquinone (MNXM729106; chebi:57924), C9H9NO4, charge 0, SMILES [NH3+][C@@H](CC1=CC(=O)C(=O)C=C1)C(=O)[O-]
- L-dopa (MNXM279; chebi:57504), C9H11NO4, charge 0, SMILES [NH3+][C@@H](CC1=CC=C(O)C(O)=C1)C(=O)[O-]
- 5-S-cysteinyldopaquinone (MNXM818595; chebi:195518), C12H14N2O6S, charge 0, SMILES [NH3+][C@@H](CSC1=CC(C[C@H]([NH3+])C(=O)[O-])=CC(=O)C1=O)C(=O)[O-]

The same reaction in each source database:
- MetaCyc RXN-18895: 5-S-cysteinyldopa + dopaquinone => 5-S-cysteinyldopaquinone + L-dopa
- Rhea 77095: 5-S-cysteinyldopa + L-dopaquinone = 5-S-cysteinyldopaquinone + L-dopa
- ModelSEED rxn44970: Dopaquinone + Cysteinyldopa = L-Dopa + 5-S-cysteinyldopaquinone
